# RalBP1-CDC2-CCNB1 complex

Organism: Homo sapiens
Source: CORUM
Cell line: HeLa cells
Purification: coimmunoprecipitation; pull down
Reference: PMID 12775724

The complex was only detected in mitotic cell extracts. The authors show that RLIP76 associates with a catalytically active cyclinB·p34cdc2(cdk1) complex.

Subunits (3):
- CCNB1 (cyclin B1): G2/mitotic-specific cyclin-B1
- CDK1 (cyclin dependent kinase 1): Cyclin-dependent kinase 1
- RALBP1 (ralA binding protein 1): RalA-binding protein 1

Functions: mitotic cell cycle; nucleus; protein phosphorylation
